1-O-hexadecyl-2-acetyl-sn-glycerol + 1,2-di-(9Z-octadecenoyl)-sn-glycero-3-phosphocholine = 1-O-hexadecyl-2-acetyl-3-(9Z)-octadecenoyl-sn-glycerol + (9Z-octadecenoyl)-sn-glycero-3-phosphocholine
Rhea reaction RHEA:38707

Left side:
- 1-O-hexadecyl-2-acetyl-sn-glycerol [1-O-palmityl-2-acetyl-sn-glycerol]: CHEBI:75936; formula C21H42O4, charge 0; SMILES CCCCCCCCCCCCCCCCOC[C@H](CO)OC(C)=O
- 1,2-di-(9Z-octadecenoyl)-sn-glycero-3-phosphocholine [1,2-dioleoyl-sn-glycero-3-phosphocholine]: CHEBI:74669; formula C44H84NO8P, charge 0; SMILES CCCCCCCC/C=C\CCCCCCCC(=O)OC[C@H](COP(=O)([O-])OCC[N+](C)(C)C)OC(=O)CCCCCCC/C=C\CCCCCCCC
Right side:
- 1-O-hexadecyl-2-acetyl-3-(9Z)-octadecenoyl-sn-glycerol [1-palmityl-2-acetyl-3-oleoyl-sn-glycerol]: CHEBI:76055; formula C39H74O5, charge 0; SMILES CCCCCCCC/C=C\CCCCCCCC(=O)OC[C@@H](COCCCCCCCCCCCCCCCC)OC(C)=O
- (9Z-octadecenoyl)-sn-glycero-3-phosphocholine [oleoyl-sn-glycero-3-phosphocholine]: CHEBI:76083; formula C26H52NO7P, charge 0; SMILES *OC[C@H](COP(=O)([O-])OCC[N+](C)(C)C)O*
Reaction SMILES (left to right): CCCCCCCCCCCCCCCCOC[C@H](CO)OC(C)=O.CCCCCCCC/C=C\CCCCCCCC(=O)OC[C@H](COP(=O)([O-])OCC[N+](C)(C)C)OC(=O)CCCCCCC/C=C\CCCCCCCC>>CCCCCCCC/C=C\CCCCCCCC(=O)OC[C@@H](COCCCCCCCCCCCCCCCC)OC(C)=O.*OC[C@]([H])(COP(=O)([O-])OCC[N+](C)(C)C)O*
Status: approved, chemically balanced.
Specific form of: a 1-O-alkyl-2-acetyl-sn-glycerol + a 1,2-diacyl-sn-glycero-3-phosphocholine = a 1-O-alkyl-2-acetyl-3-acyl-sn-glycerol + a monoacyl-sn-glycero-3-phosphocholine (RHEA:44460)

Enzymes curated in Swiss-Prot (5 proteins, 5 organisms):
- Homo sapiens (Human): PLA2G15, Lysosomal phospholipase A and acyltransferase (Q8NCC3; physiological direction left-to-right; experimental; PMID:29724779)
- Mus musculus (Mouse): Pla2g15, Lysosomal phospholipase A and acyltransferase (Q8VEB4; physiological direction left-to-right; experimental; PMID:17626977)
- Bos taurus (Bovine): PLA2G15, Lysosomal phospholipase A and acyltransferase (Q8WMP9; physiological direction left-to-right; by similarity)
- Canis lupus familiaris (Dog) (Canis familiaris): PLA2G15, Lysosomal phospholipase A and acyltransferase (Q6XPZ3; physiological direction left-to-right; by similarity)
- Rattus norvegicus (Rat): Pla2g15, Lysosomal phospholipase A and acyltransferase (Q675A5; physiological direction left-to-right; by similarity)

Literature: PMID:16837646, PMID:17626977, PMID:29724779
